Target family: NuaK subfamily
Class: enzyme

Members:
1. NUAK family kinase 1: NUAK1 (NUAK family kinase 1)
2. NUAK family, SNF1-like kinase, 2: NUAK2 (NUAK family kinase 2)